Automatic matches of the figure's words to Homo sapiens gene names (unchecked): GDF2, GDF7, GDF1, BMP2, BMP4, BMP8B, BMP6, BMP3, GDF5, BMP15, BMP1, BMP7, GREM1, BMP5, GDF6, GDF3, BMP10, BMP8A

Caption: A final figure summarizing the major findings of this study and showing the integration of the lncRNA–microRNA–mRNA network and epigenetic regulation pathways. (A) LncRNA PVT1 and GREM1 were overexpressed, whereas miR-128-3p was downregulated in glioma tissues and cells. Meanwhile, we also validated the regulatory relationships between miR-128-3p and lncRNA PVT1 or GREM1. (B) Our study substantiated that lncRNA PVT1 modulated GREM1 and BMP signaling pathway through functioning as a sponge of miR-128-3p, thereby promoting tumorigenesis and progression of glioma
Paper: LncRNA PVT1 Facilitates Tumorigenesis and Progression of Glioma via Regulation of MiR-128-3p/GREM1 Axis and BMP Signaling Pathway. Chao Fu, et al. Neurotherapeutics. 2018 Oct;15(4):1139-1157. PMC6277294, F11
Pathway figure: Final figure summarizing the major findings of this study and showing the integration of the lncRNA–microRNA–mRNA network and epigenetic regulation pathways
